MNXR157054: Exchange of Propionyl-Glycine

Reaction: propionylglycine [side 1] = propionylglycine [side 2]
Mass and charge balanced. Transport between compartments.

The same reaction in each source database:
- BiGG EX_ppiogly_e (Exchange of Propionyl-Glycine): Propionyl-Glycine [model boundary] = Propionyl-Glycine [extracellular]
- BiGG PPIOGLYte (Transport of Propionyl-Glycine, Extracellular): Propionyl-Glycine [extracellular] = Propionyl-Glycine [cytosol]
- BiGG PPIOGLYtm (Transport of Propionyl-Glycine, Mitochondrial): Propionyl-Glycine [cytosol] = Propionyl-Glycine [mitochondrion]
- VMH PPIOGLYte: Propionyl-Glycine [cytosol] => Propionyl-Glycine [extracellular]
- VMH PPIOGLYtm: Propionyl-Glycine [mitochondrion] => Propionyl-Glycine [cytosol]
